Text mining of the figure suggests these Homo sapiens genes: FOXO1, AKT1, AKT2, AKT3

Caption: The proposed mechanism through which DZX improves cardiac function in diabetic cardiomyopathy. Black arrows represent decreased protein expression in diabetic cardiomyopathy and red arrows represent increased protein expression caused by opening of mitoKATP channels with DZX. DZX, diazoxide.
Paper: Opening of mitoKATP improves cardiac function and inhibits apoptosis via the AKT-Foxo1 signaling pathway in diabetic cardiomyopathy. Peng Duan, et al. Int J Mol Med. 2018 Nov;42(5):2709-2719. PMC6192784, Figure 8
Pathway figure: The proposed mechanism through which DZX improves cardiac function in diabetic cardiomyopathy
